Causal activity model. Organism: Danio rerio.

1. activity of pls3 [mutant phenotype: PMID 33987838]
   is causally upstream of or within pronephros morphogenesis [mutant phenotype: PMID 33987838]

2. activity of pls3 [mutant phenotype: PMID 33987838]
   is causally upstream of or within pronephric nephron development [mutant phenotype: PMID 33987838]

Gene products: pls3

Model: Pronephric nephron development enabled by pls3 Drer